# GDP-nucleotide sugar transporter
KEGG ortholog K26221
Symbol: GONST3

Functional classification:
- KEGG Orthology (KO) > Brite Hierarchies > Protein families: signaling and cellular processes > Transporters
- Transporters > Other transporters > Electrochemical potential-driven transporters

Genes in model organisms:
- Arabidopsis thaliana (thale cress): GONST3
- Oryza sativa japonica (Japanese rice): 4328344, 4332057

Cross-references:
- GO: 0005338
- TC: 2.A.7.13.5

References:
- Handford MG et al. Arabidopsis thaliana expresses multiple Golgi-localised nucleotide-sugar transporters related to GONST1. Mol Genet Genomics 272:397-410 (2004) doi:10.1007/s00438-004-1071-z
